# Membrane
Organism: Homo sapiens
Source: TopDB, topology

Members (2020):
- AADAC, ABCA1, ABCA3, ABCA4, ABCA6, ABCA7, ABCA8, ABCA9, ABCB1, ABCB10, ABCB11, ABCB4, ABCB6, ABCB7, ABCB8, ABCC1, ABCC11, ABCC2, ABCC3, ABCC4, ABCC5, ABCC6, ABCC8, ABCD1, ABCD3, ABCD4, ABCG1, ABCG2, ABCG5, ABCG8, ABHD12, ABO, ACACB, ACE, ACE2, ACER2, ACER3, ACKR1, ACKR3, ACP2, ACP3, ACVR1, ACVR1B, ACVR2A, ACVR2B, ACVRL1, ADAM15, ADAM17, ADAM22, ADAM33
- ADAM8, ADAM9, ADAMTS13, ADAMTS4, ADCY10, ADCY5, ADCYAP1R1, ADGRB2, ADGRB3, ADGRD1, ADGRE2, ADGRE5, ADGRF1, ADGRF5, ADGRG1, ADGRG3, ADGRG4, ADGRG5, ADGRG6, ADGRL2, ADGRL3, ADGRL4, ADIPOR1, ADIPOR2, ADORA1, ADORA2A, ADORA2B, ADORA3, ADRA1A, ADRA2A, ADRA2B, ADRA2C, ADRB1, ADRB2, ADRB3, AFG3L2, AGER, AGPAT3, AGT, AGTR1, AGTR2, AIFM1, ALCAM, ALDH3A2, ALK, ALOX5AP, AMFR, AMIGO2, ANKRD22, ANKRD27
- ANO10, ANO6, ANO7, ANPEP, ANTXR1, ANTXR2, AOC3, APH1A, APH1B, APLNR, APLP1, APLP2, APMAP, APOL1, APOL2, APP, AQP1, AQP10, AQP2, AQP4, AQP5, AQP7, AREG, ARSD, ARSL, ASAH2, ASGR1, ASGR2, ASIC1, ASIC2, ASPH, ASTN2, ATAD1, ATF6, ATG9A, ATG9B, ATL1, ATP10B, ATP11C, ATP13A1, ATP13A2, ATP1A1, ATP1A3, ATP1A4, ATP1B1, ATP1B2, ATP1B3, ATP2A2, ATP2B1, ATP2B2
- ATP2B4, ATP2C1, ATP5MC1, ATP5MF, ATP5MJ, ATP5MK, ATP5PB, ATP6AP1, ATP6AP2, ATP6V0A1, ATP6V0B, ATP6V0C, ATP6V0E1, ATP7A, ATP7B, ATP8A1, ATP8B1, ATRAID, ATRN, AVPR2, AXL, B3GAT1, B3GAT2, B3GNT2, B4GALT1, B4GALT4, B4GALT7, BACE1, BACE2, BAK1, BCAM, BCAP29, BCAP31, BCL2, BCL2L1, BCL2L10, BCR, BDKRB1, BDKRB2, BEST1, BEST2, BET1, BMPR1A, BMPR1B, BMPR2, BNIP3, BOC, BPNT2, BRS3, BSCL2
- BSG, BTC, BTLA, BTN1A1, BTN2A1, BTN3A1, BTN3A2, BTN3A3, C11orf24, C3AR1, C5AR1, C8A, C8B, C9, CA12, CA14, CA4, CA9, CABP7, CACFD1, CACHD1, CACNA1A, CACNA1B, CACNA1C, CACNA1D, CACNA1E, CACNA1G, CACNA1H, CACNA1I, CACNA1S, CACNA2D1, CACNA2D2, CACNG2, CADM1, CADM3, CALCR, CALCRL, CALHM1, CALHM2, CALHM4, CALHM5, CALHM6, CALN1, CAMLG, CAMP, CANT1, CANX, CASR, CCKAR, CCKBR
- CCR1, CCR2, CCR3, CCR5, CCR6, CCR7, CCR8, CCR9, CD101, CD151, CD163, CD163L1, CD164, CD180, CD19, CD1A, CD1B, CD1C, CD1D, CD1E, CD2, CD207, CD209, CD22, CD226, CD24, CD244, CD247, CD27, CD274, CD276, CD28, CD300A, CD300LB, CD300LF, CD302, CD320, CD33, CD36, CD37, CD38, CD3D, CD3E, CD3G, CD40, CD40LG, CD44, CD46, CD48, CD5
- CD53, CD55, CD58, CD59, CD6, CD63, CD68, CD69, CD7, CD70, CD74, CD79A, CD79B, CD80, CD81, CD82, CD83, CD84, CD86, CD8A, CD9, CD93, CD96, CD99, CD99L2, CDCP1, CDH1, CDH2, CDH23, CDH3, CDH5, CDH6, CDHR2, CDHR3, CDHR5, CDON, CDS2, CDY2A, CEACAM1, CEACAM3, CEACAM5, CEACAM6, CELSR1, CEPT1, CERS2, CERS4, CERS5, CERS6, CFTR, CHL1
- CHRM1, CHRM2, CHRM3, CHRM4, CHRM5, CHRNA1, CHRNA2, CHRNA3, CHRNA4, CHRNA7, CHRNA9, CHRNB2, CHRNB3, CHRNB4, CHST11, CHST2, CHST7, CISD1, CKAP4, CLCA2, CLCA4, CLCN1, CLCN2, CLCN5, CLCN6, CLCN7, CLCNKA, CLDN18, CLDN4, CLDN9, CLDND1, CLEC10A, CLEC12A, CLEC1B, CLEC2A, CLEC2D, CLEC4A, CLEC4C, CLEC4D, CLEC4E, CLEC4M, CLEC5A, CLEC9A, CLN3, CLN5, CLPTM1, CLPTM1L, CLSTN1, CLSTN3, CMKLR1
- CMKLR2, CNGA1, CNGA3, CNGB1, CNGB3, CNIH2, CNIH3, CNNM2, CNNM3, CNNM4, CNR1, CNR2, CNTFR, CNTN1, CNTN3, CNTNAP4, COA1, COA3, COL14A1, COL17A1, COLEC12, COMT, COMTD1, COX4I1, COX6A1, COX6C, COX7A2, COX7B, COX8A, CPD, CPM, CPT1A, CPT1C, CR1, CR2, CRB1, CRB2, CRB3, CREB3L3, CRHR1, CRHR2, CRLF2, CRTAM, CSF1, CSF1R, CSF2RA, CSF2RB, CSF3R, CSMD1, CSPG4
- CSPG5, CTLA4, CTNS, CUTA, CX3CR1, CXADR, CXCR1, CXCR2, CXCR3, CXCR4, CYB5A, CYB5B, CYB5R3, CYBA, CYBB, CYBC1, CYBRD1, CYC1, CYP19A1, CYP1A1, CYP1A2, CYP1B1, CYP2A13, CYP2A6, CYP2C8, CYP2D6, CYP2E1, CYP2R1, CYP3A4, CYP3A5, CYP3A7, CYP46A1, CYP51A1, CYP7A1, CYSLTR1, CYSLTR2, DAD1, DAG1, DBH, DCBLD1, DCBLD2, DCC, DCSTAMP, DCT, DDOST, DDR1, DDR2, DERL1, DERL2, DERL3
- DGAT1, DHCR24, DIPK1A, DIPK1B, DISP1, DLK1, DLL1, DLL4, DMPK, DNAJB12, DNAJC1, DNAJC15, DNER, DOLK, DPAGT1, DPEP1, DPEP2, DPM3, DPP10, DPP4, DPP6, DPY19L4, DRD1, DRD2, DRD3, DRD4, DRD5, DSC1, DSC2, DSCAML1, DSE, DSG1, DSG2, DSG3, DUOX1, DUOXA1, DYSF, EBP, ECE1, ECM1, EDA, EDNRA, EDNRB, EFNA1, EFNA5, EFNB1, EFNB2, EFNB3, EGF, EGFR
- EIF2AK3, ELAPOR1, ELOVL4, ELOVL7, EMB, EMC1, EMC3, EMC6, EMD, EMP3, ENG, ENPEP, ENPP1, ENPP2, ENPP3, ENPP4, ENTPD1, ENTPD2, ENTPD4, ENTPD5, ENTPD6, ENTPD8, EPB41L3, EPCAM, EPDR1, EPGN, EPHA1, EPHA2, EPHA3, EPHA4, EPHA5, EPHA7, EPHA8, EPHB1, EPHB2, EPHB3, EPHB4, EPHB6, EPOR, ERAP2, ERBB2, ERBB3, ERBB4, EREG, ERGIC1, ERGIC2, ERGIC3, ERLIN1, ERLIN2, ERMAP
- ERMP1, ERN1, ESAM, ESYT1, ESYT2, EXD2, EXTL3, F10, F11R, F2R, F2RL1, F2RL3, F3, FAM171A1, FAM171A2, FAM20C, FAM234A, FAM3D, FAP, FAS, FASLG, FAT1, FAT2, FAT3, FCAR, FCER1A, FCER1G, FCER2, FCGR1A, FCGR2A, FCGR2B, FCGR2C, FCGR3A, FCGR3B, FCGRT, FDFT1, FER1L6, FFAR1, FFAR2, FFAR3, FFAR4, FGFR1, FGFR2, FGFR3, FGFR4, FGL2, FIBCD1, FICD, FIS1, FKBP8
- FKRP, FLRT2, FLRT3, FLT1, FLT3, FLT3LG, FLT4, FLVCR1, FLVCR2, FNDC5, FOLH1, FOLR1, FOLR2, FPR1, FPR2, FRAS1, FREM2, FSHR, FTH1P19, FURIN, FUT7, FUT8, FUT9, FXYD1, FXYD2, FXYD5, FXYD6, FZD1, FZD10, FZD2, FZD3, FZD4, FZD5, FZD6, FZD7, FZD8, G6PC1, G6PC2, G6PC3, GAA, GABBR1, GABBR2, GABRA1, GABRA4, GABRA5, GABRB2, GABRB3, GABRD, GABRG2, GABRP
- GABRR1, GALNT10, GALNT12, GALNT2, GALNT4, GALNT7, GALR1, GALR2, GCGR, GDAP1, GET1, GFRA1, GFRA3, GFRAL, GGCX, GGT1, GGT2P, GGT3P, GGT5, GHITM, GHR, GHRHR, GHSR, GIMAP2, GIPR, GJA1, GJB1, GJC1, GJC3, GJD2, GJD4, GLCE, GLG1, GLIPR1, GLMP, GLP1R, GLP2R, GLRA1, GLRA2, GLRA3, GLRB, GLT8D1, GLTPD2, GNPTAB, GNRHR, GNS, GOLGA5, GOLM1, GP1BA, GP1BB
- GP2, GP5, GP6, GP9, GPA33, GPAA1, GPBAR1, GPC1, GPC2, GPC3, GPER1, GPIHBP1, GPNMB, GPR101, GPR119, GPR12, GPR132, GPR139, GPR15, GPR156, GPR161, GPR17, GPR174, GPR179, GPR180, GPR183, GPR20, GPR21, GPR3, GPR35, GPR52, GPR55, GPR6, GPR61, GPR84, GPR88, GPRC5D, GPRC6A, GRAMD1C, GRIA1, GRIA2, GRIA3, GRID2, GRIK1, GRIK2, GRIK5, GRIN1, GRIN2A, GRIN2B, GRIN2C
- GRIN2D, GRIN3A, GRM1, GRM2, GRM3, GRM4, GRM5, GRM7, GRM8, GRPR, GSDMD, GUCY2C, GXYLT1, GYPA, GYPB, GYPC, HAVCR1, HAVCR2, HBEGF, HCAR2, HCAR3, HCN1, HCN2, HCN3, HCN4, HCRTR1, HCRTR2, HEG1, HEPACAM, HEPHL1, HERPUD1, HEXB, HFE, HGSNAT, HHAT, HIGD1A, HIGD1B, HJV, HLA-A, HLA-B, HLA-C, HLA-DMA, HLA-DMB, HLA-DOA, HLA-DOB, HLA-DPA1, HLA-DPB1, HLA-DQA1, HLA-DQB1, HLA-DRA
- HLA-DRB3, HLA-DRB4, HLA-DRB5, HLA-E, HLA-F, HLA-G, HLA-H, HMGCR, HMOX1, HMOX2, HPN, HRH1, HRH3, HRH4, HRK, HS3ST3A1, HSD11B1, HTR1A, HTR1B, HTR1D, HTR1E, HTR1F, HTR2A, HTR2B, HTR2C, HTR3A, HTR3B, HTR4, HTR5A, HTR6, HTR7, HTRA2, HYAL4, ICAM1, ICAM2, ICAM3, ICAM4, ICAM5, ICMT, ICOS, ICOSLG, IFI27L1, IFITM1, IFITM3, IFNAR1, IFNAR2, IFNGR1, IFNGR2, IFNLR1, IGDCC4
- IGF1R, IGF2R, IGHA1, IGHA2, IGHD, IGHE, IGHG1, IGHG2, IGHG3, IGHG4, IGHM, IGSF3, IGSF8, IKBIP, IL10RA, IL10RB, IL11RA, IL12RB1, IL13, IL13RA1, IL13RA2, IL15RA, IL17RA, IL17RB, IL17RC, IL18R1, IL18RAP, IL1R1, IL1R2, IL1RAP, IL1RAPL1, IL1RL1, IL1RL2, IL20RA, IL20RB, IL21R, IL22RA1, IL23R, IL25, IL27RA, IL2RA, IL2RB, IL2RG, IL3RA, IL4R, IL5RA, IL6R, IL6ST, IL7R, IL9R
- ILDR1, IMMT, INSIG1, INSIG2, INSR, INSRR, IRAG2, ITFG1, ITGA1, ITGA11, ITGA2, ITGA2B, ITGA3, ITGA4, ITGA5, ITGA6, ITGA7, ITGA9, ITGAL, ITGAM, ITGAV, ITGAX, ITGB1, ITGB2, ITGB3, ITGB4, ITGB5, ITGB6, ITGB7, ITGB8, ITM2B, ITM2C, ITPR1, ITPR3, IYD, IZUMO1, JAG1, JAG2, JAGN1, JAM2, JAM3, JOSD2, KASH5, KCNB1, KCNC1, KCNC4, KCND2, KCND3, KCNE1, KCNE2
- KCNE3, KCNH1, KCNH2, KCNH5, KCNH6, KCNJ1, KCNJ11, KCNJ2, KCNJ3, KCNJ4, KCNJ8, KCNK1, KCNK10, KCNK18, KCNK2, KCNK3, KCNK4, KCNK9, KCNMA1, KCNMB2, KCNMB4, KCNN2, KCNN4, KCNQ1, KCNQ2, KCNQ3, KCNQ4, KCNQ5, KCNU1, KDR, KDSR, KEL, KIAA0319L, KIR2DL1, KIR2DL2, KIR2DL3, KIR2DS2, KIR2DS4, KIR2DS5, KIR3DL1, KIR3DL2, KIRREL1, KISS1R, KIT, KITLG, KL, KLB, KLRB1, KLRC1, KLRC2
- KLRD1, KLRF2, KLRG1, KLRK1, KMO, KREMEN1, KRTCAP2, KTN1, L1CAM, LAG3, LAIR1, LAMP1, LAMP2, LAMP3, LAT, LAT2, LBR, LDLR, LDLRAD3, LEMD3, LEPR, LETMD1, LGR4, LGR5, LHCGR, LIFR, LILRA2, LILRA5, LILRB1, LILRB2, LILRB4, LILRB5, LINGO1, LMAN1, LMAN2, LMAN2L, LMBRD1, LMF1, LMF2, LMTK2, LNPEP, LPAR1, LPAR4, LRBA, LRFN2, LRFN5, LRIG1, LRIG3, LRP1, LRP4
- LRP6, LRP8, LRRC26, LRRC32, LRRC4, LRRC4C, LRRC8A, LRRC8C, LRRC8D, LRRTM2, LSAMP, LTB, LTB4R, LTBR, LTC4S, LTK, LY6G6F, LY75, LY9, LYPD3, LYVE1, M6PR, MADCAM1, MAG, MAGT1, MAJIN, MAL2, MAN1B1, MAN2A1, MANEA, MAOA, MAOB, MARCO, MARVELD2, MAVS, MBOAT7, MBTPS2, MC1R, MC2R, MC3R, MC4R, MC5R, MCAM, MCEMP1, MCHR1, MCHR2, MCL1, MCOLN1, MCOLN2, MCOLN3
- MCTP2, MCU, MCUR1, MEGF8, MEP1A, MEP1B, MERTK, MET, MFN2, MFSD10, MFSD2A, MFSD8, MGAM, MGAT2, MGAT5, MGST2, MIA3, MICA, MICB, MICU3, MIEF1, MLANA, MLC1, MLEC, MLNR, MMD2, MME, MMGT1, MMP14, MMP16, MOGS, MOSPD2, MPIG6B, MPL, MPZ, MPZL1, MPZL2, MR1, MRAP, MRAP2, MRC1, MRC2, MRGPRD, MRGPRX1, MRGPRX2, MRGPRX4, MRS2, MS4A1, MS4A2, MSR1
- MST1R, MT-ATP6, MT-ATP8, MT-CO1, MT-CO2, MT-CO3, MT-CYB, MT-ND1, MT-ND2, MT-ND3, MT-ND4, MT-ND4L, MT-ND5, MT-ND6, MTARC1, MTNR1A, MTNR1B, MTX1, MUC1, MUC4, MUL1, MUSK, MXRA8, MYOF, MYORG, MYRF, NAALAD2, NAALADL1, NAALADL2, NALCN, NAXD, NCAM1, NCAM2, NCEH1, NCLN, NCR1, NCR3, NCR3LG1, NCSTN, NDST1, NDUFA1, NDUFA11, NDUFA13, NDUFA4, NDUFB11, NDUFB2, NDUFB6, NDUFB8, NDUFC1, NECTIN1
- NECTIN2, NECTIN3, NECTIN4, NEGR1, NEO1, NEU1, NFASC, NGFR, NINJ1, NINJ2, NLGN1, NLGN2, NLGN4X, NMBR, NMUR1, NMUR2, NNT, NOTCH1, NOTCH2, NOTCH3, NOTCH4, NOX1, NOX4, NOX5, NPC1, NPC1L1, NPHS1, NPR3, NPTN, NPY1R, NPY2R, NPY4R2, NRCAM, NRG1, NRM, NRP1, NRP2, NRROS, NRXN1, NRXN3, NT5C3A, NT5E, NTRK1, NTRK2, NTRK3, NTSR1, NUP210, OGFOD3, OLR1, OPA1
- OPN1LW, OPN1MW2, OPRD1, OPRK1, OPRL1, OPRM1, OR51E2, ORMDL3, OSBPL8, OSMR, OSTC, OSTM1, OTOA, OXTR, P2RX3, P2RX4, P2RX7, P2RY1, P2RY10, P2RY12, P2RY8, PACC1, PANX1, PANX2, PANX3, PARM1, PARP16, PCDH1, PCDH10, PCDH11X, PCDH12, PCDH15, PCDH17, PCDH18, PCDH19, PCDH8, PCDHA6, PCDHGB3, PDCD1, PDCD1LG2, PDE3B, PDE6C, PDGFRA, PDGFRB, PDPN, PDZK1IP1, PECAM1, PEMT, PEX11A, PEX11G
- PEX14, PEX16, PGAM5, PGAP1, PGAP4, PGRMC1, PHB2, PIEZO1, PIGA, PIGK, PIGM, PIGR, PIGS, PIGT, PIGU, PIGV, PIK3IP1, PILRA, PILRB, PINK1, PKD1, PKD2, PKD2L1, PLA2R1, PLAAT2, PLAAT3, PLAAT4, PLAUR, PLBD2, PLD3, PLEKHB2, PLN, PLP1, PLSCR4, PLXDC2, PLXNA1, PLXNA2, PLXNA4, PLXNB1, PLXNB2, PLXNC1, PLXND1, PMEL, PODXL2, POM121, POMGNT1, POMT1, PON3, POR, PORCN
- PPIB, PRIMA1, PRLHR, PRLR, PRND, PRNP, PROCR, PRPH2, PRSS8, PSEN1, PSEN2, PSENEN, PTAFR, PTCH1, PTDSS1, PTDSS2, PTGDR2, PTGER2, PTGER3, PTGER4, PTGES, PTGFR, PTGFRN, PTGIR, PTGIS, PTH1R, PTH2R, PTK7, PTPN1, PTPN5, PTPRA, PTPRB, PTPRC, PTPRD, PTPRE, PTPRF, PTPRG, PTPRH, PTPRJ, PTPRK, PTPRM, PTPRN, PTPRN2, PTPRO, PTPRQ, PTPRR, PTPRS, PTPRT, PTPRZ1, PTTG1IP
- PVR, QPCTL, QRFPR, QSOX1, RAET1G, RAET1L, RAMP1, RAMP2, RAMP3, RECK, RELL1, RET, RETREG1, RETREG2, RHAG, RHBDD1, RHBDF1, RHBDF2, RHCE, RHCG, RHO, RHOT1, RHOT2, RIC3, RNASEK, RNF13, RNF130, RNF144A, RNF167, RNF185, ROBO1, ROBO2, ROBO3, ROBO4, ROM1, ROR1, ROR2, RPN1, RPN2, RTN3, RTN4, RXFP1, RXFP2, RXFP4, RYK, RYR1, RYR2, RYR3, S1PR1, S1PR2
- S1PR3, S1PR4, S1PR5, SAMD8, SARAF, SCAP, SCARA5, SCARB1, SCARB2, SCD, SCN10A, SCN1A, SCN1B, SCN2A, SCN3A, SCN3B, SCN4A, SCN4B, SCN5A, SCN7A, SCN8A, SCN9A, SCNN1A, SCNN1B, SCNN1G, SCO1, SCO2, SCTR, SDC1, SDC2, SDC4, SDHC, SDHD, SDK2, SEC11C, SEC22B, SEC61A1, SEC62, SEL1L, SEL1L2, SELE, SELENOS, SELL, SELP, SELPLG, SEMA4A, SEMA4B, SEMA4C, SEMA4D, SEMA5A
- SEMA6A, SEMA7A, SERINC1, SERINC3, SGCB, SGCE, SGMS1, SGMS2, SGPL1, SI, SIDT1, SIDT2, SIGLEC5, SIGLEC7, SIGLEC8, SIGMAR1, SIL1, SIRPA, SIRPG, SIT1, SLAMF1, SLAMF6, SLAMF7, SLC10A1, SLC10A2, SLC10A6, SLC11A1, SLC11A2, SLC12A2, SLC12A3, SLC12A4, SLC12A5, SLC12A6, SLC12A7, SLC13A1, SLC13A2, SLC13A3, SLC13A5, SLC14A1, SLC14A2, SLC15A1, SLC15A2, SLC15A3, SLC15A4, SLC16A1, SLC16A3, SLC16A7, SLC17A5, SLC18A1, SLC18A2
- SLC18A3, SLC19A1, SLC19A2, SLC19A3, SLC1A1, SLC1A2, SLC1A3, SLC1A4, SLC1A5, SLC20A1, SLC20A2, SLC22A1, SLC22A11, SLC22A12, SLC22A2, SLC22A3, SLC22A6, SLC22A7, SLC23A1, SLC23A2, SLC24A2, SLC25A17, SLC25A31, SLC25A4, SLC25A5, SLC25A6, SLC26A2, SLC26A3, SLC26A5, SLC26A6, SLC26A7, SLC26A9, SLC28A3, SLC29A1, SLC29A2, SLC29A4, SLC2A1, SLC2A3, SLC2A4, SLC2A7, SLC2A9, SLC30A1, SLC30A7, SLC30A8, SLC30A9, SLC31A1, SLC35A2, SLC36A1, SLC38A4, SLC38A9
- SLC39A10, SLC39A14, SLC39A5, SLC39A6, SLC3A1, SLC3A2, SLC40A1, SLC41A2, SLC43A3, SLC44A1, SLC44A2, SLC44A4, SLC46A1, SLC49A4, SLC4A1, SLC4A10, SLC4A11, SLC4A2, SLC4A3, SLC4A4, SLC4A5, SLC4A7, SLC4A8, SLC52A2, SLC5A1, SLC5A2, SLC5A5, SLC5A7, SLC5A8, SLC66A1, SLC6A1, SLC6A19, SLC6A2, SLC6A20, SLC6A3, SLC6A4, SLC6A6, SLC6A9, SLC7A1, SLC7A10, SLC7A11, SLC7A5, SLC7A8, SLC7A9, SLC8A1, SLC9A1, SLC9A3, SLC9A4, SLC9A6, SLC9A7
- SLC9A9, SLC9B2, SLCO1B1, SLCO1B3, SLCO2A1, SLITRK1, SLN, SMDT1, SMIM1, SMO, SMOX, SMPD1, SMPD2, SMPD3, SNN, SNX1, SNX14, SOAT1, SOAT2, SORCS2, SORL1, SORT1, SPCS1, SPCS2, SPG7, SPINT1, SPINT2, SPN, SPNS1, SPNS2, SPPL2A, SPPL2B, SPPL2C, SPPL3, SPRING1, SPTLC1, SPTSSA, SRD5A2, SREBF1, SREBF2, SRPRB, SSR1, SSR2, SSR3, SSR4, SSTR2, SSTR4, SSTR5, ST14, ST3GAL1
- ST3GAL2, ST3GAL6, ST6GAL1, ST6GALNAC2, ST8SIA3, STAB1, STAB2, STARD3, STARD3NL, STEAP1, STEAP2, STEAP3, STEAP4, STIM1, STIM2, STING1, STRIT1, STS, STT3A, STT3B, STX10, STX17, STX6, SUCNR1, SUCO, SUN1, SUN2, SUSD1, SUSD2, SV2A, SV2C, SYNE1, SYNE2, SYNE3, SYNE4, SYNGR1, SYNJ2BP, SYPL1, SYT1, SYT4, SYT5, SYT7, SYVN1, TAAR1, TACR1, TACR2, TACR3, TACSTD2, TAP1, TAP2
- TAPBP, TAPBPL, TAS2R14, TAS2R19, TAS2R20, TAS2R30, TAS2R46, TBC1D20, TBXA2R, TDRKH, TECR, TEK, TENM1, TENM2, TEX264, TFR2, TFRC, TGFA, TGFBR1, TGFBR2, TGFBR3, TGOLN2, THBD, THY1, TIE1, TIGIT, TIMD4, TIMM22, TIMM29, TLR1, TLR10, TLR2, TLR3, TLR4, TLR6, TLR7, TLR8, TLR9, TM4SF1, TM4SF4, TM9SF2, TM9SF3, TMBIM4, TMBIM6, TMCO3, TMED10, TMED2, TMED4, TMED9, TMEFF2
- TMEM106B, TMEM117, TMEM120A, TMEM120B, TMEM131, TMEM141, TMEM147, TMEM14A, TMEM14C, TMEM165, TMEM175, TMEM245, TMEM259, TMEM26, TMEM30A, TMEM30B, TMEM35A, TMEM38A, TMEM45A, TMEM59, TMEM62, TMEM67, TMEM87A, TMPO, TMPRSS11E, TMPRSS13, TMPRSS15, TMPRSS2, TMTC3, TMX3, TNF, TNFRSF10A, TNFRSF10B, TNFRSF10C, TNFRSF11A, TNFRSF12A, TNFRSF13B, TNFRSF13C, TNFRSF14, TNFRSF17, TNFRSF18, TNFRSF1A, TNFRSF1B, TNFRSF21, TNFRSF4, TNFRSF8, TNFRSF9, TNFSF10, TNFSF11, TNFSF12
- TNFSF13, TNFSF13B, TNFSF14, TNFSF15, TNFSF18, TNFSF4, TNFSF9, TOMM22, TOMM40, TOMM7, TOR1AIP1, TOR1B, TPBG, TPCN2, TRAC, TRAF3IP3, TRB, TRBC1, TRBC2, TRDC, TREM1, TREM2, TREML1, TREML2, TRGC1, TRGC2, TRGV5, TRHR, TRPA1, TRPC1, TRPC3, TRPC5, TRPC6, TRPM2, TRPM4, TRPM8, TRPV1, TRPV2, TRPV3, TRPV4, TRPV5, TRPV6, TSC1, TSHR, TSLP, TSPAN1, TSPAN14, TSPAN15, TSPAN3, TSPAN4
- TSPAN8, TTYH1, TTYH2, TTYH3, TUSC3, TXNDC11, TXNDC15, TYR, TYRO3, TYROBP, TYRP1, UBE2J2, UCP1, UGT1A1, UGT1A3, UGT1A4, UGT1A8, UGT1A9, UGT2B10, UGT2B15, UGT2B4, UGT2B7, UGT8, UNC5A, UNC5B, UNC5C, UNC79, UNC93B1, UQCR10, UQCR11, UQCRQ, USP19, USP30, UXS1, VAMP2, VAMP7, VAMP8, VANGL1, VANGL2, VAPA, VAPB, VASN, VCAM1, VDAC1, VIPR1, VIPR2, VKORC1, VLDLR, VNN1, VNN2
- VRK2, VSIG4, VSIR, VTCN1, VTI1B, WBP1, WLS, WNT2B, XCR1, XKR8, XYLT1, YIPF3, ZACN, ZDHHC17, ZDHHC20, ZDHHC9, ZMPSTE24, ZNRF3, ZNRF4, ZP3